Transcription factor: WT1 (WT1 transcription factor)
Species: Homo sapiens
Database: HTRIdb
Content: experimentally verified transcription factor binding to human genes, grouped by technique and paper

Chromatin Immunoprecipitation, PMID 17634147 (1):
- WT1 (WT1 transcription factor)

Chromatin Immunoprecipitation, PMID 18212735 (1):
ETS1

Chromatin Immunoprecipitation, PMID 19067769 (1):
TBXA2R

Electrophoretic Mobility Shift Assay, PMID 12444079 (1):
- IGF1R (insulin like growth factor 1 receptor)

Electrophoretic Mobility Shift Assay, PMID 1429549 (1):
PDGFA

Electrophoretic Mobility Shift Assay, PMID 7559553 (1):
MYB

Electrophoretic Mobility Shift Assay, PMID 8634146 (1):
IGF2
